OptFlux repository model iCyh755: phenylmercury acetate degradation
Organism: an organism that the file does not name
1 reaction and 1 gene.
The model file names no subsystems; reactions are grouped by the subsystem or pathway that their identifiers have in BiGG, VMH, KEGG or MetaCyc, so a group may be only a fragment of its pathway.

reaction | equation | compartment | EC | gene rule | PMID
Hg:NADP+ oxidoreductase | NADP + Hg <-> H+ + NADPH + Hg2+ | cytosol | 1.16.1.1 | Cyan8802_0963 | -